Type: synthetic organic

Targets:
Janus kinase 1 [JAK1] (inhibitor, inhibition; pIC50 8.5; human; PMID 24359159)
Janus kinase 2 [JAK2] (inhibitor, inhibition; pIC50 8.5; human; PMID 24359159)
Janus kinase 3 [JAK3] (inhibitor, inhibition; pIC50 6.7; human; PMID 24359159)

Ligand: compound 19a [PMID: 24359159]